Pathway figure: Lanosterol 14Alpha-methyl demethylase reaction sequence and biosynthetic pathway between lanosterol and cholesterol ()
Paper: Effect of 26-Oxygenosterols from Ganoderma lucidum and Their Activity as Cholesterol Synthesis Inhibitors. Hassan Hajjaj, et al. Appl Environ Microbiol. 2005 Jul;71(7):3653-3658. PMC1168986, F2

Caption: Lanosterol 14α-methyl demethylase reaction sequence and biosynthetic pathway between lanosterol and cholesterol (). DM, demethylase activity.
